Relations of Homo sapiens RSL1D1 in PhosphoSitePlus, through Pathway Commons

RSL1D1 has its phosphorylation controlled by AURKB [PMID 22267324].